Organism: Homo sapiens
Source: CollecTRI2
Regulator class: other regulator or complex
Content: signed links from curated resources and from text mining of abstracts (ExTRI2); counts in brackets are statements of an increase or a decrease

Activated targets (1):
- HAMP (hepcidin antimicrobial peptide): GOA

Regulator: ACVR2A (activin A receptor type 2A)
